Organism: Escherichia coli str. K-12 substr. MG1655
Source: Abasy Atlas

Activated targets (1):
- bssS (b1060), regulator of biofilm formation: strong evidence

Regulon: yhaJ regulon
Regulator gene: b3105, DNA-binding transcriptional activator YhaJ
